(R)-pantothenate biosynthesis in Escherichia coli O9:H4 (strain HS)

Class: Cofactor biosynthesis

Sub-pathway: (R)-pantoate from 3-methyl-2-oxobutanoate
Step 1 of 2: 3-methyl-2-oxobutanoate hydroxymethyltransferase, gene panB (EcHS_A0138), UniProt A7ZW83, EC 2.1.2.11
  (6R)-5,10-methylene-5,6,7,8-tetrahydrofolate + 3-methyl-2-oxobutanoate + H2O = 2-dehydropantoate + (6S)-5,6,7,8-tetrahydrofolate [RHEA:11824]
  Cofactors: Mg(2+)
  Location: Cytoplasm
  Evidence for the pathway: by sequence model

Sub-pathway: beta-alanine from L-aspartate
Step 1 of 1: Aspartate 1-decarboxylase, gene panD (EcHS_A0135), UniProt A7ZW80, EC 4.1.1.11
  L-aspartate + H(+) = beta-alanine + CO2 [RHEA:19497]
  Cofactors: pyruvate
  Location: Cytoplasm
  Function: Catalyzes the pyruvoyl-dependent decarboxylation of aspartate to produce beta-alanine.
  Evidence for the pathway: by sequence model

Sub-pathway: (R)-pantothenate from (R)-pantoate and beta-alanine
Step 1 of 1: Pantothenate synthetase, gene panC (EcHS_A0137), UniProt A7ZW82, EC 6.3.2.1
  (R)-pantoate + beta-alanine + ATP = (R)-pantothenate + AMP + diphosphate + H(+) [RHEA:10912]
  Location: Cytoplasm
  Evidence for the pathway: by sequence model
